H4C1 (histone cluster 1, H4a)
Signalling relations curated in SPIKE. Organism: Homo sapiens.

Member of: H4 (family)
Upstream: ATM regulates (effect not stated) H4C1 by phosphorylation. Shelly
Interacts with: TAF1 (IP) [PMID 16713569]